BioModels MODEL1807180001: Baugh1998 - Regulation of coagulation factor Xa by TFPI

Publication: PMID 9468488
Annotated as: GO:0007596

Basic mathematical model of the formation of coagulation factor Xa involving TF:VIIa and its inhibition by TFPI.
Publication: Regulation of extrinsic pathway factor Xa formation by tissue factor pathway inhibitor. | Baugh RJ, Broze GJ Jr, Krishnaswamy S | The Journal of Biological Chemistry , 2/ 1998 , Volume 273 , Issue 8 , pages: 4378-4386 , PubMed ID: 9468488 | Department of Medicine, Division of Hematology/Oncology, Emory University, Atlanta, Georgia 30322, USA. | Tissue factor (TF) pathway inhibitor (TFPI) regulates factor X activation through the sequential inhibition of factor Xa and the VIIa.TF complex. Factor Xa formation was studied in a purified, reconstituted system, at plasma concentrations of factor X and TFPI, saturating concentrations of factor VIIa, and increasing concentrations of TF reconstituted into phosphatidylcholine:phosphatidylserine membranes (TF/PCPS) or PC membranes (TF/PC). The initial rate of factor Xa formation was equivalent in the presence or absence of 2.4 nM TFPI. However, reaction extent was small (<20%) relative to that observed in the absence of TFPI, implying the rapid inhibition of VIIa.TF during factor X activation. Initiation of factor Xa formation using increasing concentrations of TF/PCPS or TF/PC in the presence of TFPI yielded families of progress curves where both initial rate and reaction extent were linearly proportional to the concentration of VIIa.TF. These observations were consistent with a kinetic model in which the rate-limiting step represents the initial inhibition of newly formed factor Xa. Numerical analyses of progress curves yielded a rate constant for inhibition of VIIa.TF by Xa.TFPI (>10(8) M-1.s-1) that was substantially greater than the value (7.34 +/- 0.8 x 10(6) M-1.s-1) directly measured. Thus, VIIa.TF is inhibited at near diffusion-limited rates by Xa.TFPI formed during catalysis which cannot be explained by studies of the isolated reaction. We propose that the predominant inhibitory pathway during factor X activation may involve the initial inhibition of factor Xa either bound to or in the near vicinity of VIIa.TF on the membrane surface. As a result, VIIa.TF inhibition is unexpectedly rapid, and the concentration of active factor Xa that escapes regulation is linearly dependent on the availability of TF.

Compartments: compartment (size 1)

Species
- S: initial 0.17
- E: initial 0.000128
- ES: initial 0
- P: initial 0
- I: initial 0.0024
- P:I: symbol P_I; initial 0
- EP:I: symbol EP_I; initial 0

Reactions
1. Binding of factor X and VIIa:TF: S + E <=> ES
   rate = compartment * (K_m * S * E - k_m * ES)
2. factor X activation by Viia:TF: ES => E + P
   rate = compartment * k_cat * ES
3. Xa inhibition by TFPI: P + I <=> P:I
   rate = compartment * (k_INH_P * P * I - k__P * P_I)
4. Inactivated quaternary complex formation: E + P:I <=> EP:I
   rate = compartment * (k_INH_E * E * P_I - k__E * EP_I)

Parameters
K_m = 0.428; k_cat = 7; k_INH_P (k_INH,P) = 1.2; k__P (k_,P) = 36000; k_INH_E (k_INH,E) = 275; k__E (k_,E) = 110000; k_m (k_m') = 0.001